Regulated entity: GRAP2
Type: protein
Organism: Homo sapiens
Identifier: O75791
Protein name: GRB2-related adapter protein 2

Curated causal relations that act on it:
MAP4K1 (Mitogen-activated protein kinase kinase kinase kinase 1) down-regulates the activity of GRAP2 by phosphorylation.
  Evidence (PMID 22105350; Homo sapiens): Serine/threonine phosphorylation of the T cell adaptor proteins SLP76 and GADS by HPK1 induces their release from signaling microclusters and subsequent termination of the T cell response.